cis-zeatin biosynthesis

Organism: Arabidopsis thaliana
Source: AraCyc PMN 17

Identifier: PWY-2781
Pathway class: Cytokinin Biosynthesis
Linked pathways: cis-zeatin -> cytokinin-O-glucosides biosynthesis; prenyl pyrophosphate -> mevalonate pathway I (eukaryotes and bacteria)
References: PMID 14726522, 11999372, 12228609, 9701607, 12231873

Summary:
Supporting evidence for this pathway in Arabidopsis thaliana col: This pathway is on the list of Accept-If-Predicted Pathways (AIPP) generated for the COMET project, which includes pathways that are present widely throughout the plant kingdom. The AIPP list contains pathways that are automatically accepted if they are predicted for any plant species database. However, AIPP pathways are not automatically imported into databases if they are not predicted by the Pathologic program. Summary from MetaCyc: General Background Cytokinins have profound physiological roles in plants, e.g. promotion of cell division, release of lateral buds from apical dominance, and delay of senescence. The biological activity of cytokinins have long been studied. However, the uncertainty persists as to how different classes of cytokinins play different roles in plant development. The main form of cytokinin in plant cytoplasmic prenylated-tRNAs is cis-zeatin. Although cis-zeatins can sometimes be found in plants in the tRNA-free form [PMID 12228609], and even be the predominant form of cytokinins in the species Cicer arietinum [PMID 9701607], the physiological relevance of cis-hydroxylated cytokinins remains unclear. Indeed, in plants, it has been shown that cis-cytokinins have only low activity. The most biologically-relevant cytokinins have a trans-hydroxylated N6 side-chain. With the uncovered existence of a zeatin cis-trans isomerase [PMID 12231873] came the postulate that cis-type cytokinins could contribute to the synthesis of trans-type cytokinins. This possibility is however thought to be improbable [PMID 14726522]. In Arabidopsis thaliana the trans-type cytokinins are synthesized in plastids from DMAPP precursors originating from the plastidic methylerythritol phosphate pathway I. The cis-type cytokinins, on the other hand, are synthesized through prenylation of tRNA molecules in the cytosol using DMAPP precursors originating from the cytosolic mevalonate pathway. About This Pathway So far only one enzyme has been characterized for the tRNA-dependent cytokinin biosynthesis in Arabidopsis. The tRNA isopentenyltransferase activity of the enzyme encoded by IPT2 was demonstrated by heterologous expression of the gene in yeast [PMID 11999372]. To date no enzyme able to catalyze the stereo-specific hydroxylation of the isoprene side chain has been found and it is not known whether this hydroxylation step occurs after pentenylation of the tRNA adenine using DMAPP as a substrate or whether an hydroxylated analogue of DMAPP could give cis-zeatin-tRNA directly [PMID 11999372].

Steps:
1. prenyl pyrophosphate + an adenine37 in tRNA => N6-dimethylallyladenosine37 in tRNA + pyrophosphate (EC 2.5.1.75; RXN0-6274)
   enzyme: tRNA dimethylallyltransferase, encoded by AT5G20040
   enzyme: tRNA isopentenyltransferase, encoded by IPT2 (AT2G27760); evidence: PMID 14726522, 11999372. Note: The Arabidopsis IPT2 gene encodes a tRNA isopentenyltransferase (IPPT). tRNA isopentenyl transferases catalyze the transfer of adenine at position 37 of certain tRNAs. The IPT2 gene was expressed into a strain of S.cerevisiae that lacks the intrinsic tRNA isopentenyltransferase MOD5 gene [PMID 11999372].
2. N6-dimethylallyladenosine37 in tRNA + dioxygen + a reduced electron acceptor => cis-hydroxy-prenyl-tRNA + H2O + an oxidized electron acceptor (RXN-4544)
   no enzyme is linked to this step in the database
3. cis-hydroxy-prenyl-tRNA => cis-zeatin riboside monophosphate (RXN-4545)
   no enzyme is linked to this step in the database
4. cis-zeatin riboside monophosphate + H2O => cis-zeatin riboside + phosphate (RXN-4542)
   no enzyme is linked to this step in the database
5. cis-zeatin riboside + H2O => D-ribofuranose + cis-zeatin (RXN-4541)
   no enzyme is linked to this step in the database

Genes (2): IPT9, IPT2
